MNXR164822: reaction in the MetaNetX namespace

Reaction: S-adenosyl-L-homocysteine (MNXM1102167) + CO2 (MNXM13) + NADP(+) (MNXM5) + CoA (MNXM727276) + (2E)-4-guanidino-2-methyl-but-2-enoyl-[CyrB PKS] (MNXM743901) + H2O (WATER) = malonyl-CoA (MNXM1106093) + S-adenosyl-L-methionine (MNXM1363767) + H(+) (MNXM1) + NADPH (MNXM738702) + guanidinoacetyl-[polyketide synthase] (MNXM743902)
Mass and charge balanced.
Compounds:
- S-adenosyl-L-homocysteine (MNXM1102167; chebi:57856), C14H20N6O5S, charge 0, SMILES NC1=NC=NC2=C1N=CN2[C@@H]1O[C@H](CSCC[C@H]([NH3+])C(=O)[O-])[C@@H](O)[C@H]1O
- CO2 (MNXM13; chebi:16526), CO2, charge 0, SMILES O=C=O
- NADP(+) (MNXM5; chebi:58349), C21H25N7O17P3, charge -3, SMILES NC(=O)C1=CC=C[N+]([C@@H]2O[C@H](COP(=O)([O-])OP(=O)([O-])OC[C@H]3O[C@@H](N4C=NC5=C4N=CN=C5N)[C@H](OP(=O)([O-])[O-])[C@@H]3O)[C@@H](O)[C@H]2O)=C1
- CoA (MNXM727276; chebi:57287), C21H32N7O16P3S, charge -4, SMILES CC(C)(COP(=O)([O-])OP(=O)([O-])OC[C@H]1O[C@@H](N2C=NC3=C2N=CN=C3N)[C@H](O)[C@@H]1OP(=O)([O-])[O-])[C@@H](O)C(=O)NCCC(=O)NCCS
- (2E)-4-guanidino-2-methyl-but-2-enoyl-[CyrB PKS] (MNXM743901; metacycM:Guanidino-2-methyl-but-2-enoyl-CyrB), C20H35N6O9PS*2, charge 0, SMILES [*]N[C@@H](COP(=O)([O-])OCC(C)(C)[C@@H](O)C(=O)NCCC(=O)NCCSC(=O)/C(C)=C/CNC(N)=[NH2+])C([*])=O
- H2O (WATER; mnx:WATER), H2O, charge 0, SMILES [H]O[H]
- malonyl-CoA (MNXM1106093; chebi:57384), C24H33N7O19P3S, charge -5, SMILES CC(C)(COP(=O)([O-])OP(=O)([O-])OC[C@H]1O[C@@H](N2C=NC3=C2N=CN=C3N)[C@H](O)[C@@H]1OP(=O)([O-])[O-])[C@@H](O)C(=O)NCCC(=O)NCCSC(=O)CC(=O)[O-]
- S-adenosyl-L-methionine (MNXM1363767; chebi:59789), C15H23N6O5S, charge 1, SMILES C[S+](CC[C@H]([NH3+])C(=O)[O-])C[C@H]1O[C@@H](N2C=NC3=C2N=CN=C3N)[C@H](O)[C@@H]1O
- H(+) (MNXM1; mnx:PROTON), H, charge 1, SMILES [H+]
- NADPH (MNXM738702; chebi:57783), C21H26N7O17P3, charge -4, SMILES NC(=O)C1=CN([C@@H]2O[C@H](COP(=O)([O-])OP(=O)([O-])OC[C@H]3O[C@@H](N4C=NC5=C4N=CN=C5N)[C@H](OP(=O)([O-])[O-])[C@@H]3O)[C@@H](O)[C@H]2O)C=CC1
- guanidinoacetyl-[polyketide synthase] (MNXM743902; metacycM:Guanidinoacetyl-PKS), C17H31N6O9PS*2, charge 0, SMILES [*]N[C@@H](COP(=O)([O-])OCC(C)(C)[C@@H](O)C(=O)NCCC(=O)NCCSC(=O)CNC(N)=[NH2+])C([*])=O
EC numbers: 2.3.1

The same reaction in each source database:
- MetaCyc RXN-20451: S-adenosyl-L-methionine + guanidinoacetyl-[polyketide synthase] + malonyl-CoA + NADPH + H+ => (2E)-4-guanidino-2-methyl-but-2-enoyl-[CyrB PKS] + CO2 + S-adenosyl-L-homocysteine + coenzyme A + H2O + NADP+
